Pathway figure: Metabolic pathway interaction network of Cluster-0 metabolite (4-hydroxybenzoic acid)
Paper: Unraveling Protein-Metabolite Interactions in Precision Nutrition: A Case Study of Blueberry-Derived Metabolites Using Advanced Computational Methods. Dipendra Bhandari, et al. Metabolites. 2024 Aug;14(8). PMC11356322, F3
Possible Homo sapiens genes, matched automatically to the figure's text: COQ6, COQ9, COQ5, PDSS1, PDSS2, SQLE, KMO, COQ2, SULT1A1

Caption: The metabolic pathway interaction network of Cluster-0 metabolite (4-hydroxybenzoic acid). (A) The KEGG pathway for 4-hydroxybenzoic acid involvement in oxidative phosphorylation is distinctly highlighted in a pink color. (B) In the STITCH interaction network for 4-hydroxybenzoic acid, Coenzyme Q2 (COQ2) and Coenzyme Q6 (COQ6), along with CA II, emerge as the nearest and most robust interaction partners, depicted by prominent green lines
